Chemokines
Homo sapiens, Comparative Toxicogenomics Database, MeSH D018925

Effects on cell and tissue processes:
- Chemokines results in increased positive regulation of neutrophil chemotaxis, in Neutrophils (PMID 11801740)
- Heparan Sulfate Proteoglycans promotes the reaction [Chemokines results in increased positive regulation of neutrophil chemotaxis], in Neutrophils (PMID 11801740)
- SERPINC1 protein inhibits the reaction [Heparan Sulfate Proteoglycans promotes the reaction [Chemokines results in increased positive regulation of neutrophil chemotaxis]], in Neutrophils (PMID 11801740)
